Corynantheine
KEGG compound C17872

[Properties]
  Formula: C22H26N2O3
  Exact mass: 366.1943
  Mol weight: 366.45

[Cross-references]
  PubChem: 163311873
